Subunit: TICAM2
Organism: Homo sapiens

Complexes listed under this subunit:
- TICAM2 x5 [PDB; PDB:9dlg]
- TICAM1-TICAM2-TLR4 complex: TLR4, TICAM2, TICAM1 [CORUM, Compleat; PMID 14519765]
- Triffosome complex: TICAM2, TICAM1 [ComplexPortal; PMID 36865541, 30853218, 35979366, 28461704, 14755292]